# rimL

Organism: Escherichia coli K-12 MG1655
Source: RegulonDB 14.5
Location: 1498938-1499477, forward strand
Promoter sequences: the transcription start is the capital letter

Genes in order:
1. rimL (b1427): ribosomal-protein-L12-serine N-acetyltransferase

Transcription units:
- rimL, from promoter rimLp, start -195 from rimL, sequence tctgaaaaacgaaaatcctcgctttatgtccttgttcgataaacacaataaacttgatcaTgaaattgccagaaaggaagg. Weak evidence, PMID 2671655.
